Caption: Examples for problems in elementary mode analysis. (A) Condensed network of glycolysis (dark reactions) and Entner–Doudoroff pathway (gray reactions). The pentose phosphate pathway has been omitted for clarity. In most analyses of glycolysis, the Entner–Doudoroff pathway is not considered. Hence, not all pathways from glucose into the TCA cycle are found, and the wrong conclusion might be drawn that only the pentose–phosphate pathway (not shown) can be used to bypass the knockout of one of the enzymes converting G6P to FDP. In vivo the knockout of the corresponding reactions is partially bypassed by a flux through the Entner–Doudoroff pathway (). (B) Modeling the Entner–Doudoroff pathway by adding an outflow of G6P and an inflow of G3P and Pyr only partially resolves the problem (thick arrows). Such an approach is often used in elementary mode analysis to avoid the consideration of some pathways in detail (e.g., the outflow of succinyl-CoA from the TCA cycle in , analyzed in Results). However, this can lead to fluxes like in C, which are not part of any feasible pathway when the entire network in A is considered. This is because the coupling of the influx of Pyr with the outflow reactions of G6P and the inflow reaction of G3P are neglected in B. (D) Elementary mode analysis does not allow one to analyze the dependencies between the subsystems S1 and S2 unless the reactions connecting them are taken into account. Thus, it is not possible to deduce that a zero flux from G6P to FDP in S1 would imply that there cannot be a positive flux from DHAP to G3P in S2. A list of abbreviations can be found in Supplemental material S2.
Paper: Can the whole be less than the sum of its parts? Pathway analysis in genome-scale metabolic networks using elementary flux patterns. Christoph Kaleta, et al. Genome Res. 2009 Oct;19(10):1872-1883. PMC2765277, F1
Pathway figure: Examples for problems in elementary mode analysis
